iECSE_1348: Glycolysis/Gluconeogenesis
Organism: Escherichia coli SE11
22 reactions and 32 genes.

- D-Glycerate 2-phosphate ⇌ H2O + Phosphoenolpyruvate in the cytosol. Enolase (EC 4.2.1.11), encoded by ECSE_3037.
- ADP + H+ + Phosphoenolpyruvate → ATP + Pyruvate in the cytosol. Pyruvate kinase (EC 2.7.1.40), encoded by ECSE_2030 or ECSE_1799.
- CoA + NAD+ + Pyruvate → Acetyl-CoA + CO2 + NADH in the cytosol. Pyruvate dehydrogenase (EC 1.8.1.4, 1.2.1.51, 1.2.4.1, 2.3.1.12), encoded by ECSE_0114 and ECSE_0115 and ECSE_0116.
- ATP + H2O + Pyruvate → AMP + 2 H+ + Phosphoenolpyruvate + Phosphate in the cytosol. Phosphoenolpyruvate synthase (EC 2.7.9.2), encoded by ECSE_1826.
- D-Glucose 1-phosphate + H2O → D-Glucose + Phosphate in the periplasm. Glucose-1-phosphatase (EC 3.1.3.10), encoded by ECSE_1064.
- D-Glycerate 2-phosphate ⇌ 3-Phospho-D-glycerate in the cytosol. Phosphoglycerate mutase (EC 5.4.2.1, 5.4.2.11, 5.4.2.12), encoded by ECSE_3895 or ECSE_4671 or ECSE_0808.
- 3-Phospho-D-glycerate + ATP ⇌ 3-Phospho-D-glyceroyl phosphate + ADP in the cytosol. Phosphoglycerate kinase (EC 2.7.2.3), encoded by ECSE_3190.
- Glyceraldehyde 3-phosphate + NAD+ + Phosphate ⇌ 3-Phospho-D-glyceroyl phosphate + H+ + NADH in the cytosol. Glyceraldehyde-3-phosphate dehydrogenase (EC 1.2.1.12, 1.2.1.59), encoded by ECSE_1950.
- D-Fructose 6-phosphate ⇌ Dihydroxyacetone + Glyceraldehyde 3-phosphate in the cytosol. Fructose 6-phosphate aldolase (EC 4.1.2), encoded by ECSE_0883 or ECSE_4240.
- D-Fructose 1,6-bisphosphate ⇌ Dihydroxyacetone phosphate + Glyceraldehyde 3-phosphate in the cytosol. Fructose-bisphosphate aldolase (EC 4.1.2.13), encoded by ECSE_2366 or ECSE_1944 or ECSE_3189.
- Dihydroxyacetone phosphate ⇌ Glyceraldehyde 3-phosphate in the cytosol. Triose-phosphate isomerase (EC 5.3.1.1), encoded by ECSE_4208.
- D-Fructose 1,6-bisphosphate + H2O → D-Fructose 6-phosphate + Phosphate in the cytosol. Fructose-bisphosphatase (EC 3.1.3.11), encoded by ECSE_4214 or ECSE_4537 or ECSE_3199.
- ATP + D-Fructose 6-phosphate → ADP + D-Fructose 1,6-bisphosphate + H+ in the cytosol. Phosphofructokinase (EC 2.7.1.11), encoded by ECSE_4204 or ECSE_1892.
- D-Glucose 6-phosphate ⇌ D-Fructose 6-phosphate in the cytosol. Glucose-6-phosphate isomerase (EC 5.3.1.9), encoded by ECSE_4314.
- D-Glucose 6-phosphate + H2O → D-Glucose + Phosphate in the cytosol. Glucose-6-phosphate phosphatase (EC 3.1.3.9, 3.1.3.58), encoded by ECSE_0880.
- ATP + D-Glucose → ADP + D-Glucose 6-phosphate + H+ in the cytosol. Hexokinase (D-glucose:ATP) (EC 2.7.1.1, 2.7.1.2), encoded by ECSE_2685.
- Glycogen → Branching glycogen in the cytosol. 1,4-alpha-glucan branching enzyme (glycogen -> bglycogen) (EC 2.4.1.18), encoded by ECSE_3701.
- Branching glycogen + Phosphate → D-Glucose 1-phosphate in the cytosol. Glycogen phosphorylase (EC 2.4.1.1), encoded by ECSE_3684.
- ATP + D-Glucose 1-phosphate + H+ → ADPglucose + Diphosphate in the cytosol. Glucose-1-phosphate adenylyltransferase (EC 2.7.7.27), encoded by ECSE_3699.
- ADPglucose → ADP + Glycogen + H+ in the cytosol. Glycogen synthase (ADPGlc) (EC 2.4.1.21), encoded by ECSE_3698.
- Glycogen + Phosphate → D-Glucose 1-phosphate in the cytosol. Glycogen phosphorylase, encoded by ECSE_3684.
- Branching glycogen → Glycogen in the cytosol. Glycogen debranching enzyme (bglycogen -> glycogen) (EC 2.4.1.18), encoded by ECSE_3700.